Procr
Organism: Mus musculus
Protein name: Endothelial protein C receptor

Ligands in cell-cell communication lists:
- Pf4 (Platelet factor 4): listed by Baccin 2020, Cain 2020, CellTalkDB, LIANA mouse consensus, NicheNet v1, OmniPath ligrecextra, Skelly 2018; stimulation; Chemokine; secreted ligand; curators' verdict: not expressed; PMID 9395524
- Proc (Vitamin K-dependent protein C): listed by Baccin 2020, Cain 2020, CellTalkDB, LIANA mouse consensus, NicheNet v1, Skelly 2018, Yuzwa 2016; secreted ligand; curators' verdict: not expressed; PMID 25049281, 7929370, 11099506, 10681521
- F2 (Prothrombin): listed by NicheNet v1; predicted